OptFlux repository model iCM925: Alanine, aspartate and glutamate metabolism
Organism: an organism that the file does not name
4 reactions and 5 genes.

- asp-L + h → ala-L + co2 in the cytoplasm. ASP4CL, encoded by Cbei_1924.
- asp-L → asp-D in the cytoplasm. Aspartate racemase (EC 5.1.1.13), encoded by Cbei_0251 or Cbei_3176.
- akg + asp-L ⇌ glu-L + oaa in the cytoplasm. Aspartate transaminase (EC 2.6.1.1), encoded by Cbei_4316 or Cbei_4794.
- 3sala + 2 h → ala-L + so2 in the cytoplasm. L-cysteine sulfinic acid desulfurase (EC 4.1.1.12, 4.4.1.1), encoded by Cbei_1924.

Genes: Cbei_1924, Cbei_0251, Cbei_3176, Cbei_4316, Cbei_4794